SynGO synapse annotation of Aplp2
Organism: Mus musculus
Type: Gene Ontology causal activity model
Rationale: Fig2: APLP2 colocalises with dendritic marker MAP2 in primary cortical neurons; the colocalisation was abolished in APLP2 KO neurons indicating the specificity of the staining towards APLP2. Fig4B: The endogenous localisation of APLP2 was difficult to discern due to the quality of the signal derived by the antibody. The paper used HA-tagged APLP2 and GFP to visualize the dendritic spines. Staining with anti-HA antibody revealed partial colocalisation with APLP2 in the head, neck, or at the bottom of dendritic spines.. Experimental description: C57BL/6J mice were used for the generation of primary cortical neuron cultures. The generation and genotyping of APLP2 KO was described in von Koch et al., 1997.
Gene products: Aplp2

Annotated activities:
1. activity of Aplp2 [cell-based assay, confocal microscopy, immunodetection assay, over expression analysis: PMID 28450540]
   occurs in: spine apparatus (part of cerebral cortex) [PMID 28450540]